Pathway: pyruvate fermentation to lactate
Organism: Rhinogobiops nicholsii (Blackeye goby) (Coryphopterus nicholsi)

Class: Fermentation

Sub-pathway: (S)-lactate from pyruvate
Step 1 of 1: L-lactate dehydrogenase A chain, gene ldha, UniProt O93401, EC 1.1.1.27
  (S)-lactate + NAD(+) <=> pyruvate + NADH + H(+) [RHEA:23444]
  Location: Cytoplasm
  Function: Interconverts simultaneously and stereospecifically pyruvate and lactate with concomitant interconversion of NADH and NAD(+).
  Evidence for the pathway: by similarity
